Relations of Homo sapiens ARSJ in Comparative Toxicogenomics Database, through Pathway Commons

ARSJ is affected by (-)-epigallocatechin 3-gallate [PMID 22079256]; 17beta-estradiol [PMID 21185374, 32622090]; Arsenic [PMID 21291286]; Delta(9)-tetrahydrocannabinol [PMID 29691375]; S-(1,2-dichlorovinyl)-L-cysteine [PMID 35811015]; aflatoxin B1 [PMID 22100608, 27153756]; all-trans-retinoic acid [PMID 23724009]; aristolochic acid A [PMID 33212167]; atrazine [PMID 22378314]; benzo[a]pyrene [PMID 22316170, 27901495]; bisphenol A [PMID 25181051, 29275510, 30816183, 32528016]; cisplatin [PMID 27392435]; cobalt dichloride [PMID 19320972]; doxorubicin [PMID 29803840]; lipopolysaccharide [PMID 35811015]; methylmercury chloride [PMID 28001369]; potassium chromate [PMID 22079256]; rifampicin [PMID 24552687]; sulforaphane [PMID 31838189]; sunitinib [PMID 31533062]; trichostatin A [PMID 24935251]; triclosan [PMID 30510588]; valproic acid [PMID 28001369, 29154799].